SDR42E1 (Homo sapiens): relations recorded in Comparative Toxicogenomics Database

SDR42E1 is affected by 2-palmitoylglycerol [PMID 37199045]; Lactic Acid [PMID 30851411]; N(alpha)-methyl-L-tryptophan [PMID 31054353]; aristolochic acid A [PMID 33212167]; benzo[a]pyrene [PMID 22316170, 27901495]; bis(2-ethylhexyl) phthalate [PMID 31163220]; bisphenol A [PMID 31601247]; butanal [PMID 26079696]; fulvestrant [PMID 31601247]; lead(0) [PMID 19921347]; methylarsonous acid [PMID 23487506]; nickel sulfate [PMID 22714537]; paracetamol [PMID 26690555]; propanal [PMID 26079696]; sodium arsenite [PMID 22714537]; valproic acid [PMID 29154799].